Bupranolol
Rattus norvegicus, Comparative Toxicogenomics Database, MeSH D002046

Effects on cell and tissue processes:
- Bupranolol inhibits the reaction [2-Hydroxyphenethylamine results in increased lipid catabolic process], in Adipocytes, White (PMID 10344530)
- Bupranolol inhibits the reaction [Deoxyepinephrine results in increased lipid catabolic process], in Adipocytes, White (PMID 10344530)
- Bupranolol inhibits the reaction [Synephrine results in increased lipid catabolic process], in Adipocytes, White (PMID 10344530)
